Differences of the Metabolites in Glycolysis/TCA Cycle and Amino Acids between S
A Sister Group Contrast Using Untargeted Global Metabolomic Analysis Delineates the Biochemical Regulation Underlying Desiccation Tolerance in Sporobolus stapfianus. Melvin J. Oliver, et al. Plant Cell. 2011 Apr;23(4):1231-1248. PMC3101564, F4

Differences of the Metabolites in Glycolysis/TCA Cycle and Amino Acids between S. stapfianus and S. pyramidalis.(A) Amino acid biosynthetic pathway and glycolysis/TCA cycle. The metabolites in red indicate higher levels in S. stapfianus. The metabolites in blue indicate lower levels in S. stapfianus. The metabolites in black indicate that there were no significant differences between S. stapfianus and S. pyramidalis. The metabolites in gray indicate that they are below detection level (not detected).(B) Heat map showing the ratio of the metabolite levels between S. stapfianus and S. pyramidalis and their statistical significance of the differences. Cells shaded with red indicate higher levels in S. stapfianus with P < 0.05. Cells shaded with green indicate lower levels in S. stapfianus with P < 0.05. Cells not shaded indicate that the difference between S. stapfianus and S. pyramidalis are not statistically significant (P > 0.05). The number in each cell indicates the fold change between S. stapfianus and S. pyramidalis.

Text mining of the figure suggests these Homo sapiens genes: PAEP
